MNXR196099: 3,7-dimethylxanthine:oxygen oxidoreductase

Reaction: 3,7-dimethylurate (MNXM1363882) + H2O2 (MNXM732620) = O2 (MNXM735438) + theobromine (MNXM905) + H2O (WATER)
Mass and charge balanced.
EC numbers: 1.17.3.2 (xanthine oxidase)

The same reaction in each source database:
- KEGG R07978 (3,7-dimethylxanthine:oxygen oxidoreductase): Theobromine + H2O + Oxygen <=> 3,7-Dimethyluric acid + Hydrogen peroxide
- MetaCyc RXN-11519: theobromine + dioxygen + H2O => 3,7-dimethylurate + hydrogen peroxide
- VMH 37DMXOR: O2 + Water + 3,7-Dimethylxanthine => Hydrogen peroxide + 3,7-Dimethyluric acid
